Organism: Desulforamulus reducens (strain ATCC BAA-1160 / DSM 100696 / MI-1) (Desulfotomaculum reducens)

Sub-pathway: protein N(6)-(lipoyl)lysine from octanoyl-[acyl-carrier-protein]
Step 1 of 2: Octanoyltransferase, gene lipB (Dred_0609), UniProt A4J246, EC 2.3.1.181
  octanoyl-[ACP] + L-lysyl-[protein] = N(6)-octanoyl-L-lysyl-[protein] + holo-[ACP] + H(+) [RHEA:17665]
  Location: Cytoplasm
  Evidence for the pathway: by sequence model
Step 2 of 2: Lipoyl synthase, gene lipA (Dred_0610), UniProt A4J247, EC 2.8.1.8
  [[Fe-S] cluster scaffold protein carrying a second [4Fe-4S](2+) cluster] + N(6)-octanoyl-L-lysyl-[protein] + 2 oxidized [2Fe-2S]-[ferredoxin] + 2 S-adenosyl-L-methionine + 4 H(+) = [[Fe-S] cluster scaffold protein] + N(6)-[(R)-dihydrolipoyl]-L-lysyl-[protein] + 4 Fe(3+) + 2 hydrogen sulfide + 2 5'-deoxyadenosine + 2 L-methionine + 2 reduced [2Fe-2S]-[ferredoxin] [RHEA:16585]
  Cofactors: [4Fe-4S] cluster
  Location: Cytoplasm
  Evidence for the pathway: by sequence model

Pathway: protein lipoylation via endogenous pathway (protein modification) in Desulforamulus reducens (strain ATCC BAA-1160 / DSM 100696 / MI-1) (Desulfotomaculum reducens).
